One subsystem of iRM23NL: Genome-scale metabolic model of Rothia mucilaginosa DSM20746 (BioModels MODEL2310240001), a genome-scale metabolic model of Rothia mucilaginosa ATCC 25296: 1 reaction and 1 gene.

1. Phenylalanine transaminase, EC 2.6.1.1, 2.6.1.5, 2.6.1.57, 2.6.1.9
   2-Oxoglutarate + L-Phenylalanine <-> L-Glutamate + Phenylpyruvate  (cytosol)
   Genes: ROTMU0001_RS04385

Subsystem: Phenylalanine metabolism